EC 1.4.1.9: leucine dehydrogenase (BRENDA) (part 4 of 4)
Reaction: L-leucine + H2O + NAD+ = 4-methyl-2-oxopentanoate + NH3 + NADH + H+

Luo, W.; Zhu, J.; Zhao, Y.; Zhang, H.; Yang, X.; Liu, Y.; Rao, Z.; Yu, X. Cloning and expression of a novel leucine dehydrogenase characterization and L-tert-leucine production (2020), Front. Bioeng. Biotechnol., 8, 186 .
Organisms: Exiguobacterium sibiricum, Exiguobacterium sibiricum DSM 17290
Protein: Exig_0916 (B1YLR3) [Exiguobacterium sibiricum, Exiguobacterium sibiricum DSM 17290]
Substrates and products: 2-oxobutanoate + NH3 + NADH + H+ -> L-2-aminobutanoate + H2O + NAD+ [Exiguobacterium sibiricum, Exiguobacterium sibiricum DSM 17290]; 4-methyl-2-oxopentanoate + NH3 + NADH + H+ -> L-leucine + H2O + NAD+ [Exiguobacterium sibiricum, Exiguobacterium sibiricum DSM 17290]; L-isoleucine + NH3 + NADH + H+ -> 3-methyl-2-oxopentanoate + H2O + NAD+ [Exiguobacterium sibiricum]; L-leucine + H2O + NAD+ -> 4-methyl-2-oxopentanoate + NH3 + NADH + H+ [Exiguobacterium sibiricum, Exiguobacterium sibiricum DSM 17290]; L-valine + NH3 + NADH + H+ -> 2-hydroxy-3-methylbutanoate + H2O + NAD+ [Exiguobacterium sibiricum]; phenylglyoxylate + NH3 + NADH + H+ -> amino(phenyl)acetate + H2O + NAD+ [Exiguobacterium sibiricum]; pyruvate + NH3 + NADH + H+ -> L-alanine + H2O + NAD+ [Exiguobacterium sibiricum, Exiguobacterium sibiricum DSM 17290]; trimethylpyruvate + NH3 + NADH + H+ -> L-tert-leucine + H2O + NAD+ [Exiguobacterium sibiricum, Exiguobacterium sibiricum DSM 17290]
Metals and ions: EDTA (1 mM, 86% residual activity) [Exiguobacterium sibiricum]; Fe2+ (1 mM, 60% residual activity) [Exiguobacterium sibiricum]; Fe3+ (1 mM, 48% residual activity) [Exiguobacterium sibiricum]; not activating nor inhibitory: Na+, Ca2+, Mg2+, Mn2+, Cu2+, and Zn2+ [Exiguobacterium sibiricum]
Activators (+): not activating nor inhibitory: Na+, Ca2+, Mg2+, Mn2+, Cu2+, and Zn2+ [Exiguobacterium sibiricum]
KM: 0.624 mM for NADH (pH 8.5, 30°C) [Exiguobacterium sibiricum]; 0.88 mM for L-leucine (pH 8.5, 30°C) [Exiguobacterium sibiricum]; 1.46 mM for NAD+ (pH 8.5, 30°C) [Exiguobacterium sibiricum]; 5.96 mM for trimethylpyruvate (pH 8.5, 30°C) [Exiguobacterium sibiricum]
kcat: 4.3 s-1 for L-leucine (pH 8.5, 30°C) [Exiguobacterium sibiricum]; 8.4 s-1 for NAD+ (pH 8.5, 30°C) [Exiguobacterium sibiricum]; 45.4 s-1 for trimethylpyruvate (pH 8.5, 30°C) [Exiguobacterium sibiricum]; 76.9 s-1 for NADH (pH 8.5, 30°C) [Exiguobacterium sibiricum]
kcat/KM: 4.9 mM-1 s-1 for L-leucine (pH 8.5, 30°C) [Exiguobacterium sibiricum]; 5.8 mM-1 s-1 for NAD+ (pH 8.5, 30°C) [Exiguobacterium sibiricum]; 7.6 mM-1 s-1 for trimethylpyruvate (pH 8.5, 30°C) [Exiguobacterium sibiricum]; 123.2 mM-1 s-1 for NADH (pH 8.5, 30°C) [Exiguobacterium sibiricum]
Subunits: x * 40000, SDS-PAGE and calculated from sequence [Exiguobacterium sibiricum]
pH optimum: 9 [Exiguobacterium sibiricum]
Temperature optimum: 40 °C [Exiguobacterium sibiricum]
Thermal stability: 50 °C (half-life 14.7 h) [Exiguobacterium sibiricum]
Cloning: expression in Escherichia coli [Exiguobacterium sibiricum]
Application: synthesis (enzyme coupled with recombinant formate dehydrogenase is used to catalyze trimethylpyruvic acid through reductive amination to generate enantiopure L-tert-leucine. Using a fed-batch feeding strategy, up to 0.8 M of trimethylpyruvate is transformed to L-tert-leucine, with an average conversion rate of 81% and L-tert-leucine concentration of 65.6 g/l) [Exiguobacterium sibiricum]

Jia, Y.Y.; Xie, Y.L.; Yang, L.L.; Shi, H.L.; Lu, Y.F.; Zhang, S.P.; Tang, C.D.; Yao, L.G.; Kan, Y.C. Expression of novel L-leucine dehydrogenase and high-level production of L-tert-leucine catalyzed by engineered Escherichia coli (2021), Front. Bioeng. Biotechnol., 9, 655522 .
Organisms: Planifilum fimeticola
Substrates and products: 2-oxobutanoate + NH3 + NADH + H+ <=> L-2-aminobutanoate + H2O + NAD+; 4-methyl-2-oxopentanoate + NH3 + NADH + H+ <=> L-leucine + H2O + NAD+; amino(phenyl)acetate + H2O + NAD+ <=> oxo(phenyl)acetate + NH3 + NADH + H+; L-leucine + H2O + NAD+ <=> 4-methyl-2-oxopentanoate + NH3 + NADH + H+; L-tert-leucine + H2O + NAD+ <=> trimethylpyruvate + NH3 + NADH + H+; L-valine + H2O + NAD+ <=> 3-methyl-2-oxobutanoate + NH3 + NADH + H+; oxo(phenyl)acetate + NH3 + NADH + H+ <=> amino(phenyl)acetate + H2O + NAD+; trimethylpyruvate + NH3 + NADH + H+ <=> L-tert-leucine + H2O + NAD+
KM: 0.06 mM for NADH (pH 9.5, 30°C); 0.1 mM for L-leucine (pH 9.5, 30°C); 0.11 mM for NAD+ (pH 9.5, 30°C); 3.08 mM for trimethylpyruvate (pH 9.5, 30°C)
kcat: 1.8 s-1 for NAD+ (pH 9.5, 30°C); 2.3 s-1 for L-leucine (pH 9.5, 30°C); 6.1 s-1 for NADH (pH 9.5, 30°C); 39.1 s-1 for trimethylpyruvate (pH 9.5, 30°C)
kcat/KM: 12.7 mM-1 s-1 for trimethylpyruvate (pH 9.5, 30°C); 16.5 mM-1 s-1 for NAD+ (pH 9.5, 30°C); 23.3 mM-1 s-1 for L-leucine (pH 9.5, 30°C); 101 mM-1 s-1 for NADH (pH 9.5, 30°C)
Specific activity: 51 µmol/min/mg (pH 9.5, 30°C)
Temperature optimum: 65 °C
Thermal stability: 50 °C (1 h, no loss of activity)
Cloning: expression in Escherichia coli

Savrasova, E.A.; Stoynova, N.V. Application of leucine dehydrogenase Bcd from Bacillus subtilis for L-valine synthesis in Escherichia coli under microaerobic conditions (2019), Heliyon, 5, e01406 .
Organisms: Bacillus subtilis
Application: synthesis (production of L-valine in Escherichia coli on the base of the aminotransferase B-deficient strain V1 by introducing one chromosomal copy of the Bcd gene or the IlvE gene. The Bcd-possessing strain exhibits 2.2fold higher L-valine accumulation (up to 9.1 g/l) and 2.0fold higher yield (up to 35.3%) under microaerobic conditions than the IlvE-possessing strain)
Names used: BCD; LeuDH

Yamaguchi, H.; Kamegawa, A.; Nakata, K.; Kashiwagi, T.; Mizukoshi, T.; Fujiyoshi, Y.; Tani, K. Structural insights into thermostabilization of leucine dehydrogenase from its atomic structure by cryo-electron microscopy (2019), J. Struct. Biol., 205, 11-21 .
Organisms: Geobacillus stearothermophilus
Protein: ldh (P13154)
Variants: A94E (proportion of residual activity of A94E is 19% of that of wild type after incubation at 70 °C for 10 min); Y127N (proportion of residual activity of Y127N is 27% of that of wild type after incubation at 70 °C for 10 min)
Temperature optimum: 70 °C
Thermal stability: non-conserved residues Ala94 Tyr127, and the C-terminal region, are crucial for oligomeric thermostability; 80 °C (the residual activity of NAD+-bound form is approximately three times higher than that of the apo form after incubation at 80°C)
Crystal structure: cryo-electron microscopy structures of apo and NAD+-bound LDH at 3.0 and 3.2 A resolution, respectively. A partial conformational change is triggered by the interaction between Ser147 and the nicotinamide moiety of NAD+. NAD+ binding also enhances the strength of oligomerization interfaces formed by the core domains

Wang, Y.; Hou, Y.; Wang, Y.; Zheng, L.; Xu, X.; Pan, K.; Li, R.; Wang, Q. A novel cold-adapted leucine dehydrogenase from antarctic sea-ice bacterium Pseudoalteromonas sp. ANT178 (2018), Mar. Drugs, 16, 359 .
Organisms: Pseudoalteromonas sp. ANT 178
Protein: A0A385GJJ6
Substrates and products: DL-methionine + H2O + NAD+ -> 3-methylthio-2-oxobutanoate + NH3 + NADH + H+; L-arginine + H2O + NAD+ -> 5-[(diaminomethyl)amino]-2-oxopentanoic acid + NH3 + NADH + H+; L-leucine + H2O + NAD+ -> 4-methyl-2-oxopentanoate + NH3 + NADH + H+; L-proline + H2O + NAD+ -> ? + NH3 + NADH + H+; L-tyrosine + H2O + NAD+ -> ? + NH3 + NADH + H+
Metals and ions: NaCl (2 M NaCl, 140% of initial activity)
Inhibitors (-): Cd2+ (1 mM, 8% residual activity); Cr2+ (1 mM, 13% residual activity); Cu2+ (1 mM, 61% residual activity); EDTA (1 mM, 92% residual activity); Fe2+ (1 mM, 75% residual activity); Hg2+ (1 mM, 29% residual activity); Pb2+ (1 mM, no residual activity); Thiourea (1 mM, 52% residual activity); Zn2+ (1 mM, 80% residual activity)
KM: 0.33 mM for L-leucine (pH 9, 30°C); 0.48 mM for L-tyrosine (pH 9, 30°C); 0.64 mM for L-proline (pH 9, 30°C); 0.75 mM for DL-methionine (pH 9, 30°C); 0.84 mM for L-arginine (pH 9, 30°C)
kcat: 14.1 s-1 for L-arginine (pH 9, 30°C); 16.6 s-1 for DL-methionine (pH 9, 30°C); 20.8 s-1 for L-proline (pH 9, 30°C); 26.4 s-1 for L-tyrosine (pH 9, 30°C); 30.13 s-1 for L-leucine (pH 9, 30°C)
kcat/KM: 16.8 mM-1 s-1 for L-arginine (pH 9, 30°C); 22.1 mM-1 s-1 for DL-methionine (pH 9, 30°C); 32.5 mM-1 s-1 for L-proline (pH 9, 30°C); 55 mM-1 s-1 for L-tyrosine (pH 9, 30°C); 91.3 mM-1 s-1 for L-leucine (pH 9, 30°C)
Specific activity: 275 µmol/min/mg (pH 9, 30°C, substrate L-leucine)
Subunits: x * 42600, calculated from sequence, x * 44000, SDS-PAGE, recombinant protein
pH optimum: 9
Temperature optimum: 30 °C
Thermal stability: 30 °C (120 min, 85% residual activity)
Crystal structure: homology modeling of structure. Enzyme exhibits several cold-adapted features
Cloning: expression in Escherichia coli

Ouyang, S.; Li, X.; Sun, X.; Ouyang, J.; Yong, Q. A thermostable leucine dehydrogenase from Bacillus coagulans NL01 Expression, purification and characterization (2020), Process Biochem., 90, 89-96 .
Organisms: Weizmannia coagulans, Weizmannia coagulans NL01
Substrates and products: 2-oxopentanoate + NH3 + NADH + H+ -> L-2-aminopentanoate + H2O + NAD+ [Weizmannia coagulans, Weizmannia coagulans NL01]
KM: 1.37 mM for 2-oxopentanoate (pH 8, 50°C) [Weizmannia coagulans]
kcat: 0.125 s-1 for 2-oxopentanoate (pH 8, 50°C) [Weizmannia coagulans]
Specific activity: 1338 µmol/min/mg (pH 8, 50°C) [Weizmannia coagulans]
Subunits: x * 42000, calculated from sequence [Weizmannia coagulans]
pH optimum: 8 [Weizmannia coagulans]
Temperature optimum: 50 °C [Weizmannia coagulans]
pI: 5.8 (calculated from sequence) [Weizmannia coagulans]
Thermal stability: 50 °C (72 h, almost 50% residual activity) [Weizmannia coagulans]
Cloning: expression in Escherichia coli [Weizmannia coagulans]